Class: transporter

Members:
- Anion exchange protein 1: SLC4A1 (solute carrier family 4 member 1 (Diego blood group))
- Anion exchange protein 2: SLC4A2 (solute carrier family 4 member 2)
- Anion exchange protein 3: SLC4A3 (solute carrier family 4 member 3)
- Anion exchange protein 4: SLC4A9 (solute carrier family 4 member 9)

Target family: Anion exchangers